rRNA modification and maturation/ based on similarity

Organism: Bacillus subtilis 168
Source: SubtiWiki functional category

Genes and their functions:
- yabC (BSU_00360): rRNA modification
   product: 16S rRNA methyltransferase
   reaction: Catalyzes the 2'-O-methylation of the ribose of cytidine 1402 (C1402) in 16S rRNA (according to UniProt); cytidine1402 in 16S rRNA + S-adenosyl-L-methionine => 2'-O-methylcytidine1402 in 16S rRNA + H+ + S-adenosyl-L-homocysteine (according to UniProt)
   localization: cytoplasm (according to UniProt)
- ybxB (BSU_01060): unknown
- yfjO (BSU_08020): unknown
   product: putative rRNA methyltransferase
   cofactors: Fe-S cluster [PMID 29292548]
- ylbH (BSU_15010): unknown
- yloM (BSU_15740): rRNA modification
   product: S-adenosyl-L-methionine-dependent 16S rRNA m5C967 methyltransferase
   reaction: cytidine967 in 16S rRNA + S-adenosyl-L-methionine => 5-methylcytidine967 in 16S rRNA + H+ + S-adenosyl-L-homocysteine (according to UniProt)
   localization: cytoplasm (according to Swiss-Prot)
- yloN (BSU_15750): RNA modification
   product: tRNA methyltransferase
   reaction: methylates C-2 in A2503 in 23S rRNA and A37 in tRNA [PMID 23752511]; adenosine2503 in 23S rRNA + 2 reduced [2Fe-2S]-[ferredoxin] + 2 S-adenosyl-L-methionine => 2-methyladenosine2503 in 23S rRNA + 5'-deoxyadenosine + L-methionine + 2 oxidized [2Fe-2S]-[ferredoxin] + S-adenosyl-L-homocysteine (according to UniProt); adenosine37 in tRNA + 2 reduced [2Fe-2S]-[ferredoxin] + 2 S-adenosyl-L-methionine => 2-methyladenosine37 in tRNA + 5'-deoxyadenosine + L-methionine + 2 oxidized [2Fe-2S]-[ferredoxin] + S-adenosyl-L-homocysteine (according to UniProt)
   cofactors: Fe-S cluster [PMID 29292548]
   localization: cytoplasm (according to Swiss-Prot)
- ypsC (BSU_22170): rRNA modification
   product: 23S rRNA methyltransferase
- yrrK (BSU_27390): 16S rRNA maturation
   product: putative RNase
- ytzG (BSU_30035): 16S rRNA modification
   product: putative 16S pseudouridylate synthase
   EC: 5.4.99.19
   reaction: uridine516 in 16S rRNA => a pseudouridine516 in 16S rRNA (according to E. coli RsuA)

Parent categories: Information processing > Protein synthesis, modification and degradation > Translation
